UDP-4-deoxy-4-formamido-beta-L-arabinose biosynthesis in Salmonella typhimurium (strain LT2 / SGSC1412 / ATCC 700720)

Class: Nucleotide-sugar biosynthesis

Sub-pathway: UDP-4-deoxy-4-formamido-beta-L-arabinose from UDP-alpha-D-glucuronate
Step 1 of 3: Bifunctional polymyxin resistance protein ArnA, gene arnA (STM2299), UniProt O52325, EC 2.1.2.13, 1.1.1.305
  UDP-alpha-D-glucuronate + NAD(+) = UDP-beta-L-threo-pentopyranos-4-ulose + CO2 + NADH [RHEA:24702]
  UDP-4-amino-4-deoxy-beta-L-arabinose + (6R)-10-formyltetrahydrofolate = UDP-4-deoxy-4-formamido-beta-L-arabinose + (6S)-5,6,7,8-tetrahydrofolate + H(+) [RHEA:24706]
  Function: Bifunctional enzyme that catalyzes the oxidative decarboxylation of UDP-glucuronic acid (UDP-GlcUA) to UDP-4-keto-arabinose (UDP-Ara4O) and the addition of a formyl group to UDP-4-amino-4-deoxy-L-arabinose (UDP-L-Ara4N) to form UDP-L-4-formamido-arabinose (UDP-L-Ara4FN). The modified arabinose is attached to lipid A and is required for resistance to polymyxin and cationic antimicrobial peptides (By similarity).
Step 2 of 3: UDP-4-amino-4-deoxy-L-arabinose--oxoglutarate aminotransferase, gene arnB (STM2297), UniProt Q8ZNF3, EC 2.6.1.87
  UDP-4-amino-4-deoxy-beta-L-arabinose + 2-oxoglutarate = UDP-beta-L-threo-pentopyranos-4-ulose + L-glutamate [RHEA:24710] PMID:12429098
  Cofactors: pyridoxal 5'-phosphate
  Regulation: Inhibited by L-cycloserine.
Step 3 of 3: Bifunctional polymyxin resistance protein ArnA, gene arnA (STM2299), UniProt O52325, EC 2.1.2.13, 1.1.1.305
  UDP-alpha-D-glucuronate + NAD(+) = UDP-beta-L-threo-pentopyranos-4-ulose + CO2 + NADH [RHEA:24702]
  UDP-4-amino-4-deoxy-beta-L-arabinose + (6R)-10-formyltetrahydrofolate = UDP-4-deoxy-4-formamido-beta-L-arabinose + (6S)-5,6,7,8-tetrahydrofolate + H(+) [RHEA:24706]
